Class: enzyme

Ligands:
- ML211 (inhibitor, inhibition, non-selective; pIC50 7.5; human; PMID 25558349)
- ML349 (inhibitor, inhibition, selective; pKi 6.9; human; PMID 28197315)
- ML349 (inhibitor, inhibition, selective; pKi 6.6; human; PMID 25558349)
- Palmostatin B (inhibitor, inhibition, non-selective; pIC50 7.4; human; PMID 25558349)

Target: lysophospholipase 2
Family: Hydrolases & Lipases
Genes: human LYPLA2; mouse Lypla2; rat Lypla2